Signaling by the inhibitory receptor CD200R is rewired by type I interferon.
Source: Biofactoid, through Pathway Commons. Organism: Homo sapiens.
The pairs below are inferred automatically from reactions and complexes. Any citations are for those, not for the pair itself.

Relations between its molecules:
- CD200R1 interacts with DOK2.
- DOK2 interacts with RASA1 [PMID 9478921, 9697832, 10358772, 10428862, 10508618, 10822173].

Genes (3): CD200R1, DOK2, RASA1